Organism: Verminephrobacter eiseniae (strain EF01-2)

Sub-pathway: chorismate from D-erythrose 4-phosphate and phosphoenolpyruvate
Step 4 of 7: Shikimate dehydrogenase (NADP(+)), gene aroE (Veis_2197), UniProt A1WJY8, EC 1.1.1.25
  shikimate + NADP(+) = 3-dehydroshikimate + NADPH + H(+) [RHEA:17737]
  Evidence for the pathway: by sequence model
Step 7 of 7: Chorismate synthase, gene aroC (Veis_2580), UniProt A1WL18, EC 4.2.3.5
  5-O-(1-carboxyvinyl)-3-phosphoshikimate = chorismate + phosphate [RHEA:21020]
  Cofactors: FMNH2
  Evidence for the pathway: by sequence model

Pathway: chorismate biosynthesis (metabolic intermediate biosynthesis) in Verminephrobacter eiseniae (strain EF01-2).
